Compound: Indole-3-acetyl-beta-1-D-glucoside
KEGG compound C04197
Also called: 1-O-(Indol-3-yl)acetyl-beta-D-glucose

Properties
* Formula: C16H19NO7
* Exact mass: 337.1162
* Mol weight: 337.32

Reactions
* UDP-glucose + Indole-3-acetate <=> UDP + Indole-3-acetyl-beta-1-D-glucoside (R03094, EC 2.4.1.121)
* Indole-3-acetyl-beta-1-D-glucoside + myo-Inositol <=> D-Glucose + Indole-3-acetyl-myo-inositol (R04333, EC 2.3.1.72)

Cross-references
* PubChem: 6870
* NIKKAJI: J1.478.469A
